Arabidopsis thaliana: enzymatic reactions outside pathways, EC 1.13

Source: AraCyc

Reactions:
- a 9-cis-epoxycarotenoid + oxygen => 2-cis,4-trans-xanthoxin + a 12'-apo-carotenal (EC 1.13.11.51; RXN-7973)
   enzyme: 9-cis-epoxycarotenoid dioxygenase, encoded by NCED3 (AT3G14440.1), NCED2 (AT4G18350.1), AT1G30100.1, NCED9 (AT1G78390.1), NCED6 (AT3G24220.1), AT4G19170.1; evidence: computational
- L-dopa + oxygen => H+ + 4,5-seco-dopa (EC 1.13.11.29; RXN-8460)
   enzyme: 4,5-DOPA-dioxygenase, encoded by AT4G15093.1; evidence: computational
- linoleate + oxygen => (9S)-HPODE (EC 1.13.11.58; RXN-8495)
   enzyme: linoleate 9S-lipoxygenase, encoded by LOX1 (AT1G55020.1); evidence: experimental, PMID 18949503
   enzyme: linoleate 9S-lipoxygenase, encoded by LOX5 (AT3G22400.1); located in chloroplast; evidence: experimental, PMID 18949503
- S-sulfanylglutathione + oxygen + H2O => glutathione + sulfite + 2 H+ (EC 1.13.11.18; RXN-13161)
   enzyme: sulfur dioxygenase, encoded by GLY2-3 (AT1G53580.1); evidence: computational
- α-linolenate + oxygen <=> 2-R-hydroperoxy-linolenate (EC 1.13.11; RXNQT-4370)
   enzyme: linolenate α-dioxygenase, encoded by DOX2 (AT1G73680.2); evidence: experimental, PMID 19759339
- α-linolenate + oxygen => 9(S)-HPOTE (EC 1.13.11; RXN-8497)
   enzyme: linolenate 9S-lipoxygenase, encoded by LOX5 (AT3G22400.1); located in chloroplast; evidence: experimental, PMID 18949503
   enzyme: linolenate 9S-lipoxygenase, encoded by LOX1 (AT1G55020.1); evidence: experimental, PMID 18949503
- 9-cis-violaxanthin + oxygen => 2-cis,4-trans-xanthoxin + (3S,5R,6S)-5,6-epoxy-3-hydroxy-5,6-dihydro-12'-apo-β-caroten-12'-al (EC 1.13.11.51; RXN-7974)
   enzyme: 9-cis-epoxycarotenoid dioxygenase, encoded by NCED6 (AT3G24220.1), NCED3 (AT3G14440.1), AT4G19170.1, AT1G30100.1, NCED2 (AT4G18350.1), NCED9 (AT1G78390.1); evidence: computational
- oxygen + cysteamine => H+ + hypotaurine (EC 1.13.11.19; CYSTEAMINE-DIOXYGENASE-RXN)
   enzyme: cysteamine dioxygenase, encoded by AT5G39890.1, AT1G18490.1, AT5G15120.1, AT3G58670.1, AT2G42670.2; evidence: computational
